A KEGG ortholog group

## Pathways
TGF-beta signaling pathway (map04350)
Cytoskeleton in muscle cells (map04820)
Proteoglycans in cancer (map05205)

## Diseases
Congenital stromal corneal dystrophy (H00958)

## Functional classification
KEGG Orthology (KO) > Brite Hierarchies > Protein families: signaling and cellular processes > Proteoglycans
Proteoglycans > Extracellular matrix (ECM) proteoglycans > Small leucine-rich proteoglycan (SLRP) family > class I

The ortholog described above: decorin
KEGG ortholog K04660
Symbol: DCN

## Genes in model organisms
Homo sapiens (human): DCN
Mus musculus (house mouse): Dcn
Rattus norvegicus (rat): Dcn
Danio rerio (zebrafish): dcn

## References
Krusius T and Ruoslahti E. Primary structure of an extracellular matrix proteoglycan core protein deduced from cloned cDNA. Proc Natl Acad Sci U S A 83:7683-7 (1986) PMID:3484330
